UDP-N-acetyl-alpha-D-glucosamine biosynthesis in Tropheryma whipplei (strain TW08/27) (Whipple's bacillus)

Class: Nucleotide-sugar biosynthesis

Sub-pathway: N-acetyl-alpha-D-glucosamine 1-phosphate from alpha-D-glucosamine 6-phosphate (route II)
Step 2 of 2: Bifunctional protein GlmU, gene glmU (TW584), UniProt Q83NE5, EC 2.7.7.23, 2.3.1.157
  alpha-D-glucosamine 1-phosphate + acetyl-CoA = N-acetyl-alpha-D-glucosamine 1-phosphate + CoA + H(+) [RHEA:13725]
  N-acetyl-alpha-D-glucosamine 1-phosphate + UTP + H(+) = UDP-N-acetyl-alpha-D-glucosamine + diphosphate [RHEA:13509]
  Cofactors: Mg(2+)
  Location: Cytoplasm
  Function: Catalyzes the last two sequential reactions in the de novo biosynthetic pathway for UDP-N-acetylglucosamine (UDP-GlcNAc). The C-terminal domain catalyzes the transfer of acetyl group from acetyl coenzyme A to glucosamine-1-phosphate (GlcN-1-P) to produce N-acetylglucosamine-1-phosphate (GlcNAc-1-P), which is converted into UDP-GlcNAc by the transfer of uridine 5-monophosphate (from uridine 5-triphosphate), a reaction catalyzed by the N-terminal domain.
  Evidence for the pathway: by sequence model

Sub-pathway: UDP-N-acetyl-alpha-D-glucosamine from N-acetyl-alpha-D-glucosamine 1-phosphate
Step 1 of 1: Bifunctional protein GlmU, gene glmU (TW584), UniProt Q83NE5, EC 2.7.7.23, 2.3.1.157
  alpha-D-glucosamine 1-phosphate + acetyl-CoA = N-acetyl-alpha-D-glucosamine 1-phosphate + CoA + H(+) [RHEA:13725]
  N-acetyl-alpha-D-glucosamine 1-phosphate + UTP + H(+) = UDP-N-acetyl-alpha-D-glucosamine + diphosphate [RHEA:13509]
  Cofactors: Mg(2+)
  Location: Cytoplasm
  Evidence for the pathway: by sequence model
